CBFB (core-binding factor subunit beta)
Homo sapiens, CollecTRI

Content: signed transcription factor to target gene interactions collected from curated and text-mined resources

Targets with no sign in the literature, counted as activated by default (4):
- RUNX1 (RUNX family transcription factor 1): TRRUST; PMID 24648201
- RUNX3 (RUNX family transcription factor 3): TRRUST; PMID 24648201
- GATA1 (GATA binding protein 1): TRRUST; PMID 8683991
- RUNX2 (RUNX family transcription factor 2): TRRUST; PMID 24648201
